A pathway in Homo sapiens.

How the pathway is wired (the order is not curated; it follows the arrows of the diagram):
1. KE279: Thyroperoxidase, Inhibition leads to KE277: Thyroid hormone synthesis, Decreased
2. KE279: Thyroperoxidase, Inhibition leads to KE281: Thyroxine (T4) in serum, Decreased
3. KE277: Thyroid hormone synthesis, Decreased -- [Thyroxine (thyroid hormone) production]
4. KE277: Thyroid hormone synthesis, Decreased leads to KE281: Thyroxine (T4) in serum, Decreased
5. KE281: Thyroxine (T4) in serum, Decreased -- [Thyroxine (thyroid hormone) production]
6. KE281: Thyroxine (T4) in serum, Decreased leads to KE280: Thyroxine (T4) in neuronal tissue, Decreased
7. KE281: Thyroxine (T4) in serum, Decreased leads to KE756: Hippocampal gene expression, Altered
8. KE281: Thyroxine (T4) in serum, Decreased leads to KE757: Hippocampal anatomy, Altered
9. KE281: Thyroxine (T4) in serum, Decreased leads to KE758: Hippocampal Physiology, Altered
10. KE281: Thyroxine (T4) in serum, Decreased leads to KE402: Cognitive function, decreased
11. KE280: Thyroxine (T4) in neuronal tissue, Decreased leads to KE756: Hippocampal gene expression, Altered
12. KE756: Hippocampal gene expression, Altered -- [Hippocampal synaptogenesis and neurogenesis]
13. KE756: Hippocampal gene expression, Altered leads to KE757: Hippocampal anatomy, Altered
14. KE757: Hippocampal anatomy, Altered -- [Hippocampal synaptogenesis and neurogenesis]
15. KE757: Hippocampal anatomy, Altered -- [Wnt signaling in adult hippocampal neurogenesis]
16. KE757: Hippocampal anatomy, Altered leads to KE758: Hippocampal Physiology, Altered
17. KE758: Hippocampal Physiology, Altered -- [Complement system in neuronal development and plasticity]
18. KE758: Hippocampal Physiology, Altered -- [Hippocampal synaptogenesis and neurogenesis]
19. KE758: Hippocampal Physiology, Altered leads to KE402: Cognitive function, decreased

Pathway name: Inhibition of thyroperoxidase and subsequent adverse neurodevelopmental outcomes
Organism: Homo sapiens. WikiPathways WP5733.
Classified as: brain disease pathway; thyroid follicular cell

Molecular Adverse Outcome Pathway for AOP 42, "Inhibition of Thyroperoxidase and Subsequent Adverse Neurodevelopmental Outcomes in Mammals". Key Event nodes and the relationships between them are from AOP-Wiki RDF 97191db (2026-08-01); the green pathway nodes are the molecular pathways mapped to each Key Event and approved in the molAOP Builder (snapshot 2026-08-13). The source AOP was developed in a non-human species; the mapped molecular pathways are human.

Linked pathways: Wnt signaling in adult hippocampal neurogenesis; Complement system in neuronal development and plasticity; Hippocampal synaptogenesis and neurogenesis; Thyroxine (thyroid hormone) production
Notes on components:
- [Wnt signaling in adult hippocampal neurogenesis]: molAOP Builder mapping: medium confidence, causative connection; assessment relationship=causative, basis=likely, specificity=includes, coverage=minor; approved 2026-08-11T11:47:11.296475
- [Complement system in neuronal development and plasticity]: molAOP Builder mapping: medium confidence, other connection; assessment relationship=bidirectional, basis=likely, specificity=includes, coverage=minor; approved 2026-08-11T11:47:07.271097
- [Hippocampal synaptogenesis and neurogenesis]: molAOP Builder mapping: high confidence, causative connection; assessment relationship=causative, basis=known, specificity=includes, coverage=keysteps; approved 2026-08-11T11:47:13.295827
- [Thyroxine (thyroid hormone) production]: molAOP Builder mapping: high confidence, other connection; assessment relationship=bidirectional, basis=known, specificity=specific, coverage=complete; approved 2026-08-10T12:03:55.616057
- [Hippocampal synaptogenesis and neurogenesis]: molAOP Builder mapping: high confidence, causative connection; assessment relationship=causative, basis=known, specificity=includes, coverage=keysteps; approved 2026-08-11T11:47:17.464664
- [Thyroxine (thyroid hormone) production]: molAOP Builder mapping: high confidence, causative connection; assessment relationship=None, basis=None, specificity=None, coverage=None; approved 2026-03-03T08:48:33.834124
- [Hippocampal synaptogenesis and neurogenesis]: molAOP Builder mapping: high confidence, causative connection; assessment relationship=causative, basis=likely, specificity=includes, coverage=keysteps; approved 2026-08-11T11:46:57.939346
References:
- Martens M et al. (2022) Providing Adverse Outcome Pathways from the AOP-Wiki in a Semantic Web Format to Increase Usability and Accessibility of the Content Appl In Vitro Toxicol. PMID 35388368
- Martens M et al. (2018) Introducing WikiPathways as a Data-Source to Support Adverse Outcome Pathways for Regulatory Risk Assessment of Chemicals and Nanomaterials Front Genet. PMID 30622555